BC023105: innate immunity interactions
Curated in InnateDB. Organism: Mus musculus.

Stat4 interacts with BC023105 (transcriptional regulation; BC023105 dna). chromatin immunoprecipitation array, CD4-positive helper T cell, PMID 19710469